superpathway of tetrahydrofolate biosynthesis and salvage

Organism: Saccharomyces cerevisiae S288C
Source: YeastPathways SGD 22.5

Reactions in order:
1. GTP + H2O => H+ + formate + 7,8-dihydroneopterin 3'-triphosphate (EC 3.5.4.16; GTP-CYCLOHYDRO-I-RXN)
   enzyme: GTP-cyclohydrolase I, encoded by FOL2 (YGR267C)
2. 7,8-dihydroneopterin 3'-triphosphate + H2O => H+ + 7,8-dihydroneopterin 3'-phosphate + diphosphate (EC 3.6.1.67; H2NEOPTERINP3PYROPHOSPHOHYDRO-RXN)
   no enzyme is linked to this step in the database
3. 7,8-dihydroneopterin 3'-phosphate + H2O => 7,8-dihydroneopterin + phosphate (EC 3.6.1; DIHYDRONEOPTERIN-MONO-P-DEPHOS-RXN)
   no enzyme is linked to this step in the database
4. 7,8-dihydroneopterin => glycolaldehyde + 6-(hydroxymethyl)-7,8-dihydropterin (EC 4.1.2.25; H2NEOPTERINALDOL-RXN)
   enzyme: dihydroneopterin aldolase, encoded by FOL1 (YNL256W)
5. 6-(hydroxymethyl)-7,8-dihydropterin + ATP => H+ + (7,8-dihydropterin-6-yl)methyl diphosphate + AMP (EC 2.7.6.3; H2PTERIDINEPYROPHOSPHOKIN-RXN)
   enzyme: 2-amino-4-hydroxy-6-hydroxymethyldihydropteridine pyrophosphokinase, encoded by FOL1 (YNL256W)
   follows step 8
6. L-glutamine + chorismate => 4-amino-4-deoxychorismate + L-glutamate (EC 2.6.1.85; PABASYN-RXN)
   enzyme: aminodeoxychorismate synthase, encoded by ABZ1 (YNR033W)
7. 4-amino-4-deoxychorismate => H+ + 4-aminobenzoate + pyruvate (EC 4.1.3.38; ADCLY-RXN)
   enzyme: aminodeoxychorismate lyase, encoded by ABZ2 (YMR289W)
8. 4-aminobenzoate + (7,8-dihydropterin-6-yl)methyl diphosphate => 7,8-dihydropteroate + diphosphate (EC 2.5.1.15; H2PTEROATESYNTH-RXN)
   enzyme: dihydro-6-hydroxymethylpterin pyrophosphokinase, encoded by FOL1 (YNL256W)
   follows step 5
9. L-glutamate + 7,8-dihydropteroate + ATP => H+ + 7,8-dihydrofolate monoglutamate + phosphate + ADP (EC 6.3.2.12; DIHYDROFOLATESYNTH-RXN)
   enzyme: dihydrofolate synthase, encoded by FOL3 (YMR113W)
10. L-serine + a tetrahydrofolate <=> glycine + a 5,10-methylenetetrahydrofolate + H2O (EC 2.1.2.1; GLYOHMETRANS-RXN)
   enzyme: glycine hydroxymethyltransferase, encoded by SHM1 (YBR263W); evidence: experimental, PMID 8132653
   enzyme: serine hydroxymethyltransferase, encoded by SHM2 (YLR058C); evidence: experimental, PMID 8132653
   follows step 13
11. glycine + a tetrahydrofolate + NAD+ => a 5,10-methylenetetrahydrofolate + ammonium + CO2 + NADH (EC 1.4.1.27; GCVMULTI-RXN)
   enzyme: glycine cleavage system, encoded by GCV3 (YAL044C) + GCV1 (YDR019C) + GCV2 (YMR189W) + LPD1 (YFL018C)
   follows step 13
12. a 5,10-methylenetetrahydrofolate + dUMP => dTMP + a 7,8-dihydrofolate (EC 2.1.1.45; THYMIDYLATESYN-RXN)
   enzyme: thymidylate synthase, encoded by CDC21 (YOR074C)
   follows step 10, 17
13. a 7,8-dihydrofolate + NADPH + H+ => a tetrahydrofolate + NADP+ (EC 1.5.1.3; DIHYDROFOLATEREDUCT-RXN)
   enzyme: dihydrofolate reductase, encoded by DFR1 (YOR236W)
   follows step 9
14. a tetrahydrofolate + ATP + formate => an N10-formyltetrahydrofolate + ADP + phosphate (EC 6.3.4.3; FORMATETHFLIG-RXN)
   enzyme: formate—tetrahydrofolate ligase, encoded by MIS1 (YBR084W), ADE3 (YGR204W)
   enzyme: formate—tetrahydrofolate ligase, encoded by ADE3 (YGR204W); evidence: PMID 1916088
15. an N10-formyltetrahydrofolate + H+ <=> a 5,10-methenyltetrahydrofolate + H2O (EC 3.5.4.9; METHENYLTHFCYCLOHYDRO-RXN)
   enzyme: trifunctional formate-tetrahydrofolate ligase/methenyltetrahydrofolate cyclohydrolase/methylenetetrahydrofolate dehydrogenase, encoded by ADE3 (YGR204W)
   enzyme: methenyltetrahydrofolate cyclohydrolase, encoded by MIS1 (YBR084W)
16. a 5,10-methylenetetrahydrofolate + NAD+ => a 5,10-methenyltetrahydrofolate + NADH (EC 1.5.1.15; 1.5.1.15-RXN)
   enzyme: NAD-dependent 5,10-methylenetetrahydrafolate dehydrogenase, encoded by MTD1 (YKR080W); evidence: PMID 8608153
   follows step 17
17. a 5,10-methenyltetrahydrofolate + NADPH <=> a 5,10-methylenetetrahydrofolate + NADP+ (EC 1.5.1.5; METHYLENETHFDEHYDROG-NADP-RXN)
   enzyme: methylenetetrahydrofolate dehydrogenase (NADP+), encoded by MIS1 (YBR084W), ADE3 (YGR204W)
   follows step 15
18. reaction without a stored equation (RXN3O-9789)

Genes (18): FOL2, FOL1, ABZ1, ABZ2, FOL3, SHM1, SHM2, GCV3, GCV1, GCV2, LPD1, CDC21, DFR1, MIS1, ADE3, MTD1, MET13, MET12

Identifier: FOLSYN-PWY-1
Pathway class: Folate Biosynthesis
Part of: superpathway of chorismate metabolism
Linked pathways: 7,8-dihydrofolate monoglutamate -> folate polyglutamylation; 5-methyltetrahydropteroyl mono-L-glutamate -> folate polyglutamylation -> methionine biosynthesis; 5,10-methylenetetrahydropteroyl mono-L-glutamate -> folate polyglutamylation -> de novo biosynthesis of pyrimidine deoxyribonucleotides; tetrahydropteroyl mono-L-glutamate -> folate polyglutamylation; chorismate -> chorismate biosynthesis; 10-formyl-tetrahydrofolate mono-L-glutamate -> folate polyglutamylation -> de novo biosynthesis of purine nucleotides
References: PMID 8852837, 10871621, 2836393, 1916088

Summary:
Folates are heterocyclic compounds based on a pteroic acid skeleton conjugated to one or more glutamate molecules. The biologically active form of folate is tetrahydrofolate (THF), whose metabolic derivatives serve as cofactors that carry and chemically activate one-carbon (1C) units at different levels of oxidation (methyl-THF, methylene-THF, etc.) The 1C units carried by these folate cofactors are utilized in one-carbon metabolism for the biosynthesis of various compounds including methionine, thymidylate, and purines. S. cerevisiae and many other microorganisms are able to synthesize tetrahydrofolate de novo, unlike humans who must acquire it from the environment.

In the folate biosynthesis pathway, chorismate is converted to p-aminobenzoic acid (PABA) and coupled to a GTP-derived pteridine moiety to form 7,8-dihydropteroate. Dihydrofolate synthetase (encoded by FOL3 in S. cerevisiae) subsequently adds a glutamate molecule to form 7,8-dihydrofolate, which is reduced by dihydrofolate reductase (Dfr1p) to tetrahydrofolate. Tetrahydrofolate can then be converted to one of the various 1C unit-carrying folate cofactors. Many of these cofactor forms, which differ in the position and the oxidation state of the 1C unit, mediate one-carbon transfer reactions in a specific biosynthetic pathway and can be enzymatically interconverted to one another. Furthermore, the folates produced in this pathway are subject to further glutamylation by folylpolyglutamate synthetase (Met7p), which catalyzes ATP-dependent extension of the glutamate side chain to yield folate polyglutamates. Polyglutamylation is thought to increase the affinity of intracellular folates for folate-dependent enzymes and prevent their efflux out of cells and organelles.

References: [PMID 3665922][PMID 18804690][PMID 16700064][PMID 10799479]
